Curated chemical-gene interactions, Comparative Toxicogenomics Database (part 1 of 2)
Organism: Homo sapiens

The compound results in decreased activity of protein:
- CYP3A4, CYP3A5 (PMID 15689501)
- ABCB1 (PMID 10571255)
- ABCB4 (PMID 28437613)
- ABCC1 (PMID 15044619)
- ABCC6 (PMID 14667841)
- CYP2C8 (PMID 15304522)
- KCNA3 (PMID 21362439)
- KCND3 (PMID 11181069)
- KCNH2 (PMID 15671647)
- SLC22A5 (PMID 15486076)
- SLC47A1 (PMID 31364238)
- SLC47A2 (PMID 28629854)

The compound affects the expression of protein:
- CLU, GAL, GAP43, RET, TIMP1 (PMID 12388792)

The compound results in decreased expression of protein:
- PF4, PPBP (PMID 2962587)
- ABCB1 (PMID 22079615)
- BCL2 (PMID 30003979)

The compound results in increased expression of protein:
- BAX (PMID 30003979)
- HMOX1 (PMID 21525764)
- NPPA (PMID 11996326)
- PRL (PMID 8845563)

The compound binds to protein:
- ADRA1A, ADRA1B, ADRA1D (PMID 9570190)

The compound results in increased activity of protein:
- ABCB1 (PMID 18204840)
- NR1I2 (PMID 25455453)

The compound results in increased expression of mRNA:
- ABCB1 (PMID 15276086)
- FOS (PMID 12730611)

The compound results in decreased expression of mRNA:
- ABCB4 (PMID 28552422)
- BCL2 (PMID 30003979)

The compound analog results in increased activity of protein mutant form:
- ABCB1 (PMID 12711602)

The compound affects the activity of protein:
- ABCC1 (PMID 9334814)

The compound affects the expression of mRNA:
- CIITA (PMID 25811541)

The compound results in increased phosphorylation of protein:
- DNM1L (PMID 34023961)

The compound affects the localization of protein:
- NFE2L2 (PMID 21525764)

The compound affects the secretion of protein:
- NPPA (PMID 1457087)

The compound results in increased secretion of protein:
- PRL (PMID 20595935)

Interactions in context:
- the compound inhibits the reaction [ABCA8 protein results in increased uptake of estradiol-17 beta-glucuronide] (PMID 12379217)
- ABCB1 protein results in increased transport of the compound (PMID 23976943, 26995013)
- Colchicine inhibits the reaction [the compound analog results in increased activity of ABCB1 protein mutant form] (PMID 12711602)
- Cyclosporine inhibits the reaction [the compound analog results in increased activity of ABCB1 protein mutant form] (PMID 12711602)
- Demecolcine inhibits the reaction [the compound analog results in increased activity of ABCB1 protein mutant form] (PMID 12711602)
- Diazinon promotes the reaction [the compound inhibits the reaction [ABCB1 protein results in increased transport of calcein AM]] (PMID 21783720)
- Diazinon promotes the reaction [the compound results in decreased activity of ABCB1 protein] (PMID 21783720)
- [Endosulfan co-treated with the compound] inhibits the reaction [ABCB1 protein results in increased transport of calcein AM] (PMID 21783720)
- [Endosulfan co-treated with the compound] results in decreased activity of ABCB1 protein (PMID 21783720)
- Glycyrrhetinic Acid inhibits the reaction [the compound results in increased activity of ABCB1 protein] (PMID 18204840)
- [phosalone co-treated with the compound] inhibits the reaction [ABCB1 protein results in increased transport of calcein AM] (PMID 21783720)
- [phosalone co-treated with the compound] results in decreased activity of ABCB1 protein (PMID 21783720)
- propiconazole promotes the reaction [the compound inhibits the reaction [ABCB1 protein results in increased transport of calcein AM]] (PMID 21783720)
- propiconazole promotes the reaction [the compound results in decreased activity of ABCB1 protein] (PMID 21783720)
- the compound affects the reaction [ABCB1 protein results in increased export of Tacrolimus] (PMID 11920757)
- the compound binds to and affects the activity of ABCB1 protein (PMID 32497533)
- the compound binds to and results in decreased activity of ABCB1 protein (PMID 10527640, 16959878, 23976943)
- [the compound binds to and results in decreased activity of ABCB1 protein] inhibits the reaction [sodium arsenite promotes the reaction [ABCB1 protein results in increased secretion of calcein AM]] (PMID 16121039)
- [the compound binds to and results in decreased activity of ABCB1 protein] which results in decreased export of Digoxin (PMID 23976943)
- [the compound binds to and results in decreased activity of ABCB1 protein] which results in decreased transport of N-cyano-1-((3,4-dimethoxyphenyl)methyl)-3,4-dihydro-6,7-dimethoxy-N'-octyl-2(1H)-isoquinoline-carboximidamide (PMID 24321342)
- [the compound co-treated with kaempferol] results in decreased expression of ABCB1 mRNA (PMID 35063459)
- [the compound co-treated with kaempferol] results in decreased expression of ABCB1 protein (PMID 35063459)
- the compound inhibits the reaction [5-Methoxypsoralen results in decreased activity of ABCB1 protein] (PMID 29079042)
- the compound inhibits the reaction [[5-Methoxypsoralen results in decreased activity of ABCB1 protein] which results in decreased export of and results in increased abundance of Daunorubicin] (PMID 29079042)
- the compound inhibits the reaction [ABCB1 protein affects the transport of traumatic acid] (PMID 39041788)
- the compound inhibits the reaction [ABCB1 protein affects the uptake of Vinblastine] (PMID 15640379)
- the compound inhibits the reaction [ABCB1 protein results in decreased abundance of Quercetin] (PMID 15112361)
- the compound inhibits the reaction [ABCB1 protein results in decreased susceptibility to Doxorubicin] (PMID 17947497, 22233293, 24321342)
- the compound inhibits the reaction [ABCB1 protein results in decreased susceptibility to Paclitaxel] (PMID 22233293, 25058526)
- the compound inhibits the reaction [ABCB1 protein results in decreased susceptibility to Vincristine] (PMID 25058526)
- the compound inhibits the reaction [ABCB1 protein results in decreased uptake of Doxorubicin] (PMID 17526808, 17947497)
- the compound inhibits the reaction [ABCB1 protein results in increased export of calcein AM] (PMID 29174985)
- the compound inhibits the reaction [ABCB1 protein results in increased export of Doxorubicin] (PMID 33321149, 8917702)
- the compound inhibits the reaction [ABCB1 protein results in increased export of Fluorescent Dyes] (PMID 32497533)
- the compound inhibits the reaction [ABCB1 protein results in increased export of fluorexon] (PMID 16442095)
- the compound inhibits the reaction [ABCB1 protein results in increased export of Rhodamine 123] (PMID 30391378)
- the compound inhibits the reaction [ABCB1 protein results in increased transport of calcein AM] (PMID 21783720)
- the compound inhibits the reaction [ABCB1 protein results in increased transport of cyazofamid] (PMID 32003934)
- the compound inhibits the reaction [ABCB1 protein results in increased transport of Daunorubicin] (PMID 12708479)
- the compound inhibits the reaction [ABCB1 protein results in increased transport of Digoxin] (PMID 10527640, 11895100, 24380838)
- the compound inhibits the reaction [ABCB1 protein results in increased transport of Doxorubicin] (PMID 12708479)
- the compound inhibits the reaction [ABCB1 protein results in increased transport of huperzine A] (PMID 28587984)
- the compound inhibits the reaction [ABCB1 protein results in increased transport of N-cyano-1-((3,4-dimethoxyphenyl)methyl)-3,4-dihydro-6,7-dimethoxy-N'-octyl-2(1H)-isoquinoline-carboximidamide] (PMID 24321342)
- the compound inhibits the reaction [ABCB1 protein results in increased transport of Paclitaxel] (PMID 12708479)
- the compound inhibits the reaction [ABCB1 protein results in increased transport of quinidinium] (PMID 25268938, 31348918)
- the compound inhibits the reaction [ABCB1 protein results in increased transport of Sulpiride] (PMID 28597291)
- the compound inhibits the reaction [ABCB1 protein results in increased transport of Vinblastine] (PMID 12708479)
- the compound inhibits the reaction [ABCB1 protein results in increased uptake of Digoxin] (PMID 16904803, 32003934)
- the compound inhibits the reaction [Acetaminophen results in increased activity of ABCB1 protein] (PMID 16930294, 17526808)
- the compound inhibits the reaction [Doxorubicin results in increased activity of ABCB1 protein] (PMID 17526808)
- the compound inhibits the reaction [Methoxsalen results in decreased activity of ABCB1 protein] (PMID 29079042)
- the compound inhibits the reaction [[Methoxsalen results in decreased activity of ABCB1 protein] which results in decreased export of and results in increased abundance of Daunorubicin] (PMID 29079042)
- the compound inhibits the reaction [tangeretin results in increased activity of ABCB1 protein] (PMID 34217736)
- the compound inhibits the reaction [the compound analog results in increased activity of ABCB1 protein mutant form] (PMID 12711602)
- the compound promotes the reaction [ABCB1 protein mutant form binds to 8-azidoadenosine 5'-triphosphate] (PMID 11027628)
- the compound promotes the reaction [galangin results in increased activity of ABCB1 protein] (PMID 34217736)
- the compound promotes the reaction [kaempferol results in increased activity of ABCB1 protein] (PMID 34217736)
- the compound promotes the reaction [propiconazole inhibits the reaction [ABCB1 protein results in increased transport of calcein AM]] (PMID 21783720)
- the compound promotes the reaction [propiconazole results in decreased activity of ABCB1 protein] (PMID 21783720)
- the compound promotes the reaction [Quercetin results in increased activity of ABCB1 protein] (PMID 34217736)
- [the compound results in decreased activity of ABCB1 protein] which results in decreased export of calcein AM (PMID 37259354)
- [the compound results in decreased activity of ABCB1 protein] which results in decreased export of Rhodamine 123 (PMID 38367674)
- [the compound results in decreased activity of ABCB1 protein] which results in decreased export of Topotecan (PMID 20457140)
- [the compound results in decreased activity of ABCB1 protein] which results in decreased transport of benzoylaconine (PMID 23200901)
- [the compound results in decreased activity of ABCB1 protein] which results in decreased transport of benzoylhypaconine (PMID 23200901)
- [the compound results in decreased activity of ABCB1 protein] which results in decreased transport of benzoylmesaconine (PMID 23200901)
- [the compound results in decreased activity of ABCB1 protein] which results in decreased transport of Digoxin (PMID 10997946)
- [the compound results in decreased activity of ABCB1 protein] which results in decreased transport of hypaconitine (PMID 23200901)
- [the compound results in decreased activity of ABCB1 protein] which results in decreased transport of mesaconitine (PMID 23200901)
- [the compound results in decreased activity of ABCB1 protein] which results in increased susceptibility to Doxorubicin (PMID 10571255)
- [the compound results in decreased activity of ABCB1 protein] which results in increased susceptibility to Paclitaxel (PMID 18673531)
- [the compound results in decreased activity of ABCB1 protein] which results in increased uptake of fluorexon (PMID 10571255)
- Vinblastine inhibits the reaction [the compound analog results in increased activity of ABCB1 protein mutant form] (PMID 12711602)
- yu ping feng san inhibits the reaction [the compound results in increased activity of ABCB1 protein] (PMID 34135758)
- the compound inhibits the reaction [ABCC1 protein affects the export of 5-carboxyfluorescein diacetate] (PMID 16636798)
- the compound inhibits the reaction [ABCC1 protein affects the export of Daunorubicin] (PMID 15498506)
- the compound inhibits the reaction [ABCC1 protein results in decreased susceptibility to Doxorubicin] (PMID 7954421)
- the compound inhibits the reaction [ABCC1 protein results in decreased susceptibility to Vincristine] (PMID 7954421)
- the compound inhibits the reaction [ABCC1 protein results in increased export of 2',7'-bis-(carboxypropyl)-5(6)-carboxyfluorescein] (PMID 16101123)
- the compound promotes the reaction [ABCC1 protein affects the export of Glutathione] (PMID 15498506)
- the compound promotes the reaction [ABCC1 protein affects the transport of Glutathione] (PMID 11278867)
- the compound promotes the reaction [ABCC1 protein results in increased uptake of Glutathione] (PMID 12485947)
- the compound inhibits the reaction [ABCC2 protein affects the export of 5-carboxyfluorescein diacetate] (PMID 16636798)
- the compound inhibits the reaction [ABCC3 protein affects the export of 5-carboxyfluorescein diacetate] (PMID 16636798)
- [Quinidine co-treated with the compound] inhibits the reaction [ADRA1A protein results in increased abundance of Inositol 1,4,5-Trisphosphate] (PMID 9570190)
- the compound inhibits the reaction [ADRA1A protein results in increased abundance of Inositol 1,4,5-Trisphosphate] (PMID 9570190)
- [Quinidine co-treated with the compound] inhibits the reaction [ADRA1B protein results in increased abundance of Inositol 1,4,5-Trisphosphate] (PMID 9570190)
- the compound inhibits the reaction [ADRA1B protein results in increased abundance of Inositol 1,4,5-Trisphosphate] (PMID 9570190)
- [Quinidine co-treated with the compound] inhibits the reaction [ADRA1D protein results in increased abundance of Inositol 1,4,5-Trisphosphate] (PMID 9570190)
- the compound inhibits the reaction [ADRA1D protein results in increased abundance of Inositol 1,4,5-Trisphosphate] (PMID 9570190)
- ADRB1 protein polymorphism affects the susceptibility to the compound (PMID 22192668)
- the compound inhibits the reaction [cobaltous chloride results in increased expression of AQP1 protein] (PMID 22415096)
- Temozolomide promotes the reaction [the compound results in increased expression of BAX protein] (PMID 30003979)
- [the compound co-treated with Temozolomide] results in increased expression of BAX mRNA (PMID 30003979)
- [Temozolomide co-treated with the compound] results in decreased expression of BCL2 mRNA (PMID 30003979)
- [Temozolomide co-treated with the compound] results in decreased expression of BCL2 protein (PMID 30003979)
- [the compound co-treated with gambogic acid] results in decreased expression of BCL2 protein (PMID 24373880)
- CACNA1C gene polymorphism results in increased susceptibility to the compound (PMID 20031608)
- the compound inhibits the reaction [[Ionomycin co-treated with Lipopolysaccharides] results in increased expression of CALCA protein] (PMID 20682585)
- the compound inhibits the reaction [Lipopolysaccharides results in increased expression of CALCA mRNA] (PMID 20682585)
- [the compound co-treated with Ruthenium Red co-treated with 2-aminoethoxydiphenyl borate] inhibits the reaction [Trichlorfon results in increased cleavage of and results in increased activity of CASP12 protein] (PMID 19631781)
- [Doxorubicin co-treated with the compound] results in increased activity of CASP3 protein (PMID 18358092)
- [the compound co-treated with gambogic acid] results in increased cleavage of and results in increased activity of CASP3 protein (PMID 24373880)
- [the compound co-treated with Ruthenium Red co-treated with 2-aminoethoxydiphenyl borate] inhibits the reaction [Trichlorfon results in increased cleavage of and results in increased activity of CASP3 protein] (PMID 19631781)
- the compound inhibits the reaction [Pilocarpine results in increased activity of CASP3 protein] (PMID 19927300)
- [the compound co-treated with gambogic acid] results in increased cleavage of and results in increased activity of CASP8 protein (PMID 24373880)
- [the compound co-treated with gambogic acid] results in increased cleavage of and results in increased activity of CASP9 protein (PMID 24373880)
- [the compound co-treated with kaempferol] results in decreased expression of CD44 mRNA (PMID 35063459)
- [the compound co-treated with kaempferol] results in decreased expression of CD44 protein (PMID 35063459)
- the compound inhibits the reaction [TGFB1 protein results in decreased expression of CDH1 mRNA] (PMID 34217686)
- the compound inhibits the reaction [TGFB1 protein results in decreased expression of CDH1 protein] (PMID 34217686)
- the compound inhibits the reaction [TGFB1 protein results in increased expression of COL1A1 mRNA] (PMID 34217686)
- the compound inhibits the reaction [TGFB1 protein results in increased expression of COL1A1 protein] (PMID 34217686)
- the compound inhibits the reaction [TGFB1 protein results in increased expression of COL3A1 mRNA] (PMID 34217686)
- the compound inhibits the reaction [TGFB1 protein results in increased expression of COL3A1 protein] (PMID 34217686)
- Torsemide inhibits the reaction [the compound results in decreased activity of CYP2C8 protein] (PMID 15304522)
- CYP3A4 protein affects the metabolism of the compound (PMID 15286053, 15692829, 16013069)
- naringin inhibits the reaction [CYP3A4 protein affects the metabolism of the compound] (PMID 16013069)
- the compound inhibits the reaction [CYP3A4 protein results in increased chemical synthesis of 1-hydroxymethylmidazolam] (PMID 21915887)
- the compound inhibits the reaction [CYP3A4 protein results in increased chemical synthesis of 6 beta-hydroxytestosterone] (PMID 21915887)
- the compound inhibits the reaction [CYP3A4 protein results in increased metabolism of Midazolam] (PMID 21915887)
- the compound inhibits the reaction [CYP3A4 protein results in increased metabolism of Testosterone] (PMID 21915887)
- the compound inhibits the reaction [CYP3A4 protein results in increased oxidation of 7-benzyloxy-4-trifluoromethylcoumarin] (PMID 19299527)
- [the compound results in increased activity of NR1I2 protein] which results in increased expression of CYP3A4 mRNA (PMID 25455453)
- [the compound co-treated with gambogic acid] results in increased expression of DDIT3 protein (PMID 24373880)
- the compound inhibits the reaction [bisphenol A affects the localization of DNM1L protein] (PMID 31830493)
- the compound inhibits the reaction [EDN1 protein results in increased expression of NPPB mRNA] (PMID 28942281)
- the compound inhibits the reaction [EDN1 protein results in increased expression of NPPB protein] (PMID 28942281)
- the compound inhibits the reaction [TGFB1 protein results in increased expression of FN1 mRNA] (PMID 34217686)
- the compound inhibits the reaction [TGFB1 protein results in increased expression of FN1 protein] (PMID 34217686)
- the compound inhibits the reaction [Particulate Matter results in increased expression of IL1A mRNA] (PMID 15613243)
- the compound inhibits the reaction [Lipopolysaccharides results in increased expression of IL6 mRNA] (PMID 20682585)
- the compound inhibits the reaction [KCNA10 protein results in increased transport of Potassium] (PMID 10836990)
- [the compound results in decreased activity of KCNA3 protein] which results in decreased import of Thallium (PMID 21362439)
- the compound inhibits the reaction [KCNH2 protein results in increased transport of Thallium] (PMID 19583963, 21158687)
- [the compound results in decreased activity of KCNH2 protein] which results in decreased import of Thallium (PMID 21362439)
- KCNMB1 gene SNP affects the susceptibility to the compound (PMID 17700361)
- the compound inhibits the reaction [tetrabromobisphenol A results in increased phosphorylation of MAPK1 protein] (PMID 15456914)
- the compound inhibits the reaction [tetrabromobisphenol A results in increased phosphorylation of MAPK3 protein] (PMID 15456914)
- [the compound co-treated with kaempferol] results in decreased expression of NANOG mRNA (PMID 35063459)
- [the compound co-treated with kaempferol] results in decreased expression of NANOG protein (PMID 35063459)
- [Cilazapril co-treated with the compound] affects the secretion of NPPA protein (PMID 1457087)
- Acetylcysteine inhibits the reaction [[the compound co-treated with gambogic acid] results in increased cleavage of PARP1 protein] (PMID 24373880)
- benzyloxycarbonyl-valyl-alanyl-aspartic acid inhibits the reaction [[the compound co-treated with gambogic acid] results in increased cleavage of PARP1 protein] (PMID 24373880)
- [the compound co-treated with gambogic acid] results in increased cleavage of PARP1 protein (PMID 24373880)
- the compound inhibits the reaction [POLR1H protein results in decreased susceptibility to Doxorubicin] (PMID 14726695)
- the compound inhibits the reaction [POLR1H protein results in decreased susceptibility to Etoposide] (PMID 14726695)
- the compound inhibits the reaction [POLR1H protein results in decreased susceptibility to Vincristine] (PMID 14726695)
- the compound inhibits the reaction [POLR1H protein results in increased secretion of Doxorubicin] (PMID 14726695)
- [the compound co-treated with kaempferol] results in decreased expression of POU5F1 mRNA (PMID 35063459)
- [the compound co-treated with kaempferol] results in decreased expression of POU5F1 protein (PMID 35063459)
- the compound inhibits the reaction [bisphenol F results in increased expression of PPP3CB protein] (PMID 34023961)
- the compound inhibits the reaction [Sulpiride results in increased secretion of PRL protein] (PMID 7851873)
- the compound promotes the reaction [TRH protein results in increased secretion of PRL protein] (PMID 7851873)
- the compound inhibits the reaction [SLC19A3 protein results in increased uptake of Metformin] (PMID 26528626)
- the compound inhibits the reaction [SLC19A3 protein results in increased uptake of Thiamine] (PMID 26528626)
- the compound inhibits the reaction [SLC22A1 protein results in increased import of Tetraethylammonium] (PMID 25862123, 27450509)
- the compound inhibits the reaction [SLC22A1 protein results in increased transport of 1-Methyl-4-phenylpyridinium] (PMID 25466967)
- the compound inhibits the reaction [SLC22A1 protein results in increased uptake of 1-Methyl-4-phenylpyridinium] (PMID 21641380)
- the compound inhibits the reaction [SLC22A1 protein results in increased uptake of Tetraethylammonium] (PMID 27989701)
- the compound inhibits the reaction [SLC22A11 protein results in increased uptake of Thyroxine] (PMID 38761188)
- the compound inhibits the reaction [SLC22A2 protein results in increased uptake of 4-(4-dimethylaminostyryl)-1-methylpyridinium] (PMID 21599003)
- the compound inhibits the reaction [SLC22A3 protein results in increased uptake of 1-Methyl-4-phenylpyridinium] (PMID 21641380, 21697722)
- the compound inhibits the reaction [SLC22A3 protein results in increased uptake of Metformin] (PMID 21697722)
- the compound inhibits the reaction [SLC22A4 protein results in increased uptake of Tetraethylammonium] (PMID 21641380)
- the compound inhibits the reaction [SLC47A1 protein results in increased import of Tetraethylammonium] (PMID 27450509)
- the compound inhibits the reaction [SLC47A1 protein results in increased uptake of 1-Methyl-4-phenylpyridinium] (PMID 22419765)

Compound: Verapamil (MeSH D014700)
